UBE2S
Organism: Homo sapiens

Complexes listed under this subunit:
- UBE2S x2 [PDB; PDB:6s98, PDB:6qhk, PDB:7ahf, PDB:6s96, PDB:1zdn, PDB:6qh3]